Caption: The proposed mechanism of the thiol peroxidation and thiol oxidation cycle of diorganotellurides. In the prooxidant pathway, the formation of the tellurol is associated with oxidation of low-molecular-mass (RSH) or protein-thiol (PSH) groups causing depletion of glutathione (GSH) through conjugation, oxidation, or export and/or protein loss of function. In the antioxidant pathway, organotellurium compounds decompose peroxides either as a substrate for mammalian thioredoxin reductase (TrxR) or as glutathione peroxidase-like activity via the formation of the tellurol/tellurate (PhTeh/PhTe−) (the scheme is reproduced from Puntel et al. (2012), under the Creative Commons Attribution License/public domain).
Paper: Diphenyl Ditelluride: Redox-Modulating and Antiproliferative Properties. Cristiano Trindade, et al. Oxid Med Cell Longev. 2019;2019:2510936. PMC6854260, Scheme 1
Pathway figure: The proposed mechanism of the thiol peroxidation and thiol oxidation cycle of diorganotellurides
